Deposition of energy leading to lung cancer
Organism: Homo sapiens. WikiPathways WP5693.
Classified as: lung cancer pathway; lung cancer; epithelial cell; mesothelial cell

Molecular Adverse Outcome Pathway for AOP 272, "Deposition of energy leading to lung cancer". Key Event nodes and the relationships between them are from AOP-Wiki RDF 97191db (2026-08-01); the green pathway nodes are the molecular pathways mapped to each Key Event and approved in the molAOP Builder (snapshot 2026-08-13).

Steps of the pathway (the order is not curated; it follows the arrows of the diagram):
1. KE1686: Deposition of Energy -> KE1635: Increase, DNA strand breaks
2. KE1686: Deposition of Energy -> KE1636: Increase, Chromosomal aberrations
3. KE1686: Deposition of Energy -> KE185: Increase, Mutations
4. KE1686: Deposition of Energy -> KE1556: Increase, lung cancer
5. KE1635: Increase, DNA strand breaks is linked to [DNA IR-double strand breaks and cellular response via ATM]
6. KE1635: Increase, DNA strand breaks is linked to [Genes and complexes involved in the DNA repair pathways]
7. KE1635: Increase, DNA strand breaks -> KE155: Inadequate DNA repair
8. KE1635: Increase, DNA strand breaks -> KE1636: Increase, Chromosomal aberrations
9. KE1635: Increase, DNA strand breaks -> KE185: Increase, Mutations
10. KE155: Inadequate DNA repair is linked to [Genes and complexes involved in the DNA repair pathways]
11. KE155: Inadequate DNA repair -> KE1636: Increase, Chromosomal aberrations
12. KE155: Inadequate DNA repair -> KE185: Increase, Mutations
13. KE1636: Increase, Chromosomal aberrations -> KE870: Increase, Cell Proliferation
14. KE1636: Increase, Chromosomal aberrations -> KE1556: Increase, lung cancer
15. KE870: Increase, Cell Proliferation is linked to [Cell cycle]
16. KE870: Increase, Cell Proliferation -> KE1556: Increase, lung cancer
17. KE1556: Increase, lung cancer is linked to [Non-small cell lung cancer]
18. KE1556: Increase, lung cancer is linked to [Small cell lung cancer]
19. KE185: Increase, Mutations -> KE870: Increase, Cell Proliferation
20. KE185: Increase, Mutations -> KE1556: Increase, lung cancer

Linked pathways: DNA IR-double strand breaks and cellular response via ATM; Small cell lung cancer; Genes and complexes involved in the DNA repair pathways; Cell cycle; Non-small cell lung cancer
Notes on components:
- [DNA IR-double strand breaks and cellular response via ATM]: molAOP Builder mapping: high confidence, responsive connection; assessment relationship=responsive, basis=known, specificity=includes, coverage=keysteps; approved 2026-08-10T08:19:20.121306
- [Small cell lung cancer]: molAOP Builder mapping: medium confidence, causative connection; assessment relationship=causative, basis=known, specificity=includes, coverage=minor; approved 2026-08-10T08:21:40.879516
- [Genes and complexes involved in the DNA repair pathways]: molAOP Builder mapping: high confidence, responsive connection; assessment relationship=responsive, basis=known, specificity=includes, coverage=keysteps; approved 2026-08-10T08:18:13.240214
- [Cell cycle]: molAOP Builder mapping: high confidence, causative connection; assessment relationship=None, basis=None, specificity=None, coverage=None; approved 2026-04-12T21:38:30.437906
- [Genes and complexes involved in the DNA repair pathways]: molAOP Builder mapping: high confidence, other connection; assessment relationship=bidirectional, basis=known, specificity=specific, coverage=keysteps; approved 2026-08-11T11:44:54.722810
- [Non-small cell lung cancer]: molAOP Builder mapping: medium confidence, causative connection; assessment relationship=causative, basis=known, specificity=includes, coverage=minor; approved 2026-08-10T08:21:49.280027
References:
- Martens M et al. (2022) Providing Adverse Outcome Pathways from the AOP-Wiki in a Semantic Web Format to Increase Usability and Accessibility of the Content Appl In Vitro Toxicol. PMID 35388368
- Martens M et al. (2018) Introducing WikiPathways as a Data-Source to Support Adverse Outcome Pathways for Regulatory Risk Assessment of Chemicals and Nanomaterials Front Genet. PMID 30622555